Complement activation pathways
Complement in Tumourigenesis and the Response to Cancer Therapy. Rebecca M. O’Brien, et al. Cancers (Basel). 2021 Mar;13(6):1209. PMC7998562, F1

Complement activation pathways. There are three routes by which the complement system can become activated: the classical, the lectin and the alternative pathways. Classical pathway activation is initiated primarily by antigen-antibody immune complexes. C1q of the C1 complex (C1q, C1r and C1s) interacts with the fragment crystallistion (Fc) portion of antigen-bound immunoglobulins, activating C1r, which subsequently cleaves and activates C1s. Activated C1s cleaves C4 into C4a and C4b, and C2 into C2a and C2b leading to assembly of C4bC2a, the C3 convertase. Carbohydrate-based pathogen-associated molecular patterns (PAMPs) trigger activation of the lectin pathway. Mannose-binding lectin (MBL), ficolins or collectins recognise PAMPs, activating MBL-associated serine proteases (MASPs). Similar to the classical pathway, C4 and C2 are cleaved to generate C4bC2a. The classical and lectin complement activation pathways converge at this point to cleave C3 into the potent anaphylatoxin C3a, and C3b, which joins the C3 convertase to form C4bC2aC3b, the C5 convertase. Cleavage of C5 yields the C5a anaphylatoxin and C5b, which polymerises with C6, C7, C8 and C9 to form the membrane-attack complex (MAC). This inserts into target cell membranes to induce lysis. Spontaneous hydrolysis of C3 into C3H2O occurs in the alternative pathway. Cleavage of factor B (FB) by factor D yields Bb, which associates with C3H2O to form a C3 convertase. Cleavage of C3 and FB produces C3b and Bb, respectively. The binding of properdin to microbial surfaces recruits C3b, facilitating the assembly of the C3 convertase (C3bBb), and initiating pathway activation. Subsequent cleavage of C3 produces C3b, which combines with the C3 convertase to form a C5 convertase (C3bBbC3b). From this point, the terminal pathway is initiated to assemble the MAC, similarly to the classical and lectin pathways. Complement activation is regulated at various stages of the pathways by several membrane-bound complement regulatory proteins (Complement receptor 1 (CR1), CD46, CD55 and CD59) and circulating factors (C1-inhibitor (C1-INH), factor H (FH), factor I (FI), C4-binding protein (C4BP), clusterin and vitronectin), which are depicted in red, and properdin, which stabilises the alternative pathway C3 convertase.

Candidate Homo sapiens genes, from OCR of the figure and alias matching: PAM, EED, C3, FH, C4A, C2, CD55, C4B, CD46, C5, CD59, C6, INS, C7, C9
